Lyme borreliosis
KEGG disease H00353
Also called: Lyme disease
Category: Bacterial infectious disease

Lyme borreliosis is the multisystem infectious disease caused by the tick-borne spirochetes Borrelia. Localized infection is typically manifested by erythema migrans skin lesions. A broad variety of peripheral nerve disorders (Lyme neuroborreliosis) can occur as well. Late Lyme borreliosis usually manifests as arthritis or the skin disorder known as acrodermatitis chronica atrophicans.

Pathogens:
  Borrelia burgdorferi (Lyme disease)
  Borrelia garinii
  Borrelia afzelii
  Borrelia bissettii
  Borrelia mayonii

Drugs:
  Doxycycline hyclate
  Cefuroxime axetil

Classification:
  Human diseases in ICD-11 classification > 01 Certain infectious or parasitic diseases > Other bacterial diseases > 1C1G  Lyme borreliosis
  Genome-based classification of infectious diseases > Bacterial infections > Infections caused by spirochaetes
  Infectious diseases by law in Japan [br08406.html]

Comment:
  Vector: Ixodes sp. (tick)

Cross-references:
  ICD-11: 1C1G
  MeSH: D008193
  MedlinePlus: 001319

References:
  Stanek G et al. Lyme borreliosis. Lancet 379:461-73 (2012) doi:10.1016/S0140-6736(11)60103-7
  Halperin JJ. Lyme disease and the peripheral nervous system. Muscle Nerve 28:133-43 (2003) doi:10.1002/mus.10337
  Zajkowska J et al. Acrodermatitis chronica atrophicans. Lancet Infect Dis 11:800 (2011) doi:10.1016/S1473-3099(10)70121-3
  Glockner G et al. Comparative analysis of the Borrelia garinii genome. Nucleic Acids Res 32:6038-46 (2004) doi:10.1093/nar/gkh953
